MNXR205491: reaction in the MetaNetX namespace

Reaction: NADH (MNXM10) + 3-oxopentanoyl-CoA (MNXM1554512) = 3 H(+) (MNXM1) + (3S)-3-hydroxypentanoyl-CoA (MNXM745541) + NAD(+) (MNXM8)
Mass and charge balanced.
Compounds:
- NADH (MNXM10; chebi:57945), C21H27N7O14P2, charge -2, SMILES NC(=O)C1=CN([C@@H]2O[C@H](COP(=O)([O-])OP(=O)([O-])OC[C@H]3O[C@@H](N4C=NC5=C4N=CN=C5N)[C@H](O)[C@@H]3O)[C@@H](O)[C@H]2O)C=CC1
- 3-oxopentanoyl-CoA (MNXM1554512; hmdb:HMDB0301423), C26H42N7O18P3S, charge 0, SMILES CCC(=O)CC(=O)SCCNC(=O)CCNC(=O)C(O)C(C)(C)COP(=O)(O)OP(=O)(O)OCC1OC(N2C=NC3=C(N)N=CN=C32)C(O)C1OP(=O)(O)O
- H(+) (MNXM1; mnx:PROTON), H, charge 1, SMILES [H+]
- (3S)-3-hydroxypentanoyl-CoA (MNXM745541; chebi:138607), C26H40N7O18P3S, charge -4, SMILES CC[C@H](O)CC(=O)SCCNC(=O)CCNC(=O)[C@H](O)C(C)(C)COP(=O)([O-])OP(=O)([O-])OC[C@H]1O[C@@H](N2C=NC3=C2N=CN=C3N)[C@H](O)[C@@H]1OP(=O)([O-])[O-]
- NAD(+) (MNXM8; chebi:57540), C21H26N7O14P2, charge -1, SMILES NC(=O)C1=CC=C[N+]([C@@H]2O[C@H](COP(=O)([O-])OP(=O)([O-])OC[C@H]3O[C@@H](N4C=NC5=C4N=CN=C5N)[C@H](O)[C@@H]3O)[C@@H](O)[C@H]2O)=C1

The same reaction in each source database:
- VMH HMR_3204: Nicotinamide adenine dinucleotide + 3-Hydroxypentanoyl Coenzyme A => h + Nicotinamide adenine dinucleotide - reduced + 3-Oxopentanoyl Coenzyme A
